# antitoxin VapB9
KEGG ortholog K28256
Symbol: vapB9

[Functional classification]
* KEGG Orthology (KO) > Brite Hierarchies > Protein families: signaling and cellular processes > Prokaryotic defense system
* Prokaryotic defense system > Toxin-antitoxin system (TA system) > Type II TA system > VapC-VapB

[Genes in model organisms]
* Mycobacterium tuberculosis H37Rv: vapB9

[References]
* Pandey DP and Gerdes K. Toxin-antitoxin loci are highly abundant in free-living but lost from host-associated prokaryotes. Nucleic Acids Res 33:966-76 (2005) doi:10.1093/nar/gki201
